daxx (ZFIN:ZDB-GENE-010110-3)
Organism: Danio rerio
Type: Gene Ontology causal activity model

Annotated activities:
- daxx acts causally upstream of or within negative regulation of DNA-templated transcription [sequence similarity: GO_REF:0000024]
- daxx has transcription corepressor activity [direct assay: PMID 25862973]
Other statements:
- daxx (located in PML body) [sequence similarity: GO_REF:0000024]
- daxx (located in nucleus) [direct assay: PMID 25862973]